Pathway: biotin biosynthesis
Organism: Janthinobacterium sp. (strain Marseille) (Minibacterium massiliensis)

Class: Cofactor biosynthesis

Member: 8-amino-7-oxononanoate synthase, gene bioF (mma_0121), UniProt A6SU64, EC 2.3.1.47
  6-carboxyhexanoyl-[ACP] + L-alanine + H(+) = (8S)-8-amino-7-oxononanoate + holo-[ACP] + CO2 [RHEA:42288]
  Cofactors: pyridoxal 5'-phosphate
  Evidence for the pathway: by sequence model

Sub-pathway: biotin from 7,8-diaminononanoate
Step 1 of 2: ATP-dependent dethiobiotin synthetase BioD, gene bioD (mma_0122), UniProt A6SU65, EC 6.3.3.3
  (7R,8S)-7,8-diammoniononanoate + CO2 + ATP = (4R,5S)-dethiobiotin + ADP + phosphate + 3 H(+) [RHEA:15805]
  Cofactors: Mg(2+)
  Location: Cytoplasm
  Evidence for the pathway: by sequence model
Step 2 of 2: Biotin synthase, gene bioB (mma_0123), UniProt A6SU66, EC 2.8.1.6
  (4R,5S)-dethiobiotin + (sulfur carrier)-SH + 2 reduced [2Fe-2S]-[ferredoxin] + 2 S-adenosyl-L-methionine = (sulfur carrier)-H + biotin + 2 5'-deoxyadenosine + 2 L-methionine + 2 oxidized [2Fe-2S]-[ferredoxin] [RHEA:22060]
  Cofactors: [4Fe-4S] cluster, [2Fe-2S] cluster
  Function: Catalyzes the conversion of dethiobiotin (DTB) to biotin by the insertion of a sulfur atom into dethiobiotin via a radical-based mechanism.
  Evidence for the pathway: by sequence model
